MNXR149994: reaction in the MetaNetX namespace

Reaction: phaseic acid (MNXM1371948) = H(+) (MNXM1) + (+)-8'-hydroxyabscisate (MNXM733869)
Mass and charge balanced.
Compounds:
- phaseic acid (MNXM1371948; chebi:28205), C15H20O5, charge 0, SMILES CC(=C/C(=O)O)/C=C/[C@]1(O)[C@@]2(C)CO[C@]1(C)CC(=O)C2
- H(+) (MNXM1; mnx:PROTON), H, charge 1, SMILES [H+]
- (+)-8'-hydroxyabscisate (MNXM733869; chebi:58490), C15H19O5, charge -1, SMILES CC1=CC(=O)C[C@](C)(CO)[C@@]1(O)/C=C/C(C)=C\C(=O)[O-]

The same reaction in each source database:
- KEGG R07576: 8'-Hydroxyabscisate <=> Phaseic acid
